Pathway figure: Anti-tuberculosis drug candidate pipeline and mechanism of drug action
Paper: Anti-tuberculosis treatment strategies and drug development: challenges and priorities. Véronique A. Dartois, et al. Nat Rev Microbiol. 2022;20(11):685-701. PMC9045034, F3
Possible Homo sapiens genes, matched automatically to the figure's text: MMP13, MMP1, MT-TA

Caption: a | Shown are promising drug candidates currently in preclinical and clinical development, including the development of regimens that combine repurposed, repositioned and new drug classes. Approved drugs are indicated by an asterisk (delamanid was approved by the EMA only, and pretomanid was approved by the FDA for use in the bedaquiline–pretomanid–linezolid regimen). Drugs are colour coded by chemical class and target pathway. For a complete list of published candidates currently in the pipeline, from early preclinical development to regulatory approval, and a review of their mechanism of action, see Working Group on New TB Drugs and ref. b | A simplified version of the cell envelope and the cytoplasmic membrane of Mycobacterium tuberculosis is shown with schematized versions of the targets of recently approved drugs and clinical candidates, with novel mechanisms of action, listed in part a. The majority of novel targets are membrane associated. The diarylquinolines bedaquiline, TBAJ-876 and TBAJ-587 target the ATP synthase. The nitroimidazoles pretomanid and delamanid exhibit a dual mode of action under low and normal oxygen tension, poison multiple essential pathways, and are bactericidal against replicating and non-replicating mycobacteria. SQ109 and the MPL series are the most advanced among a broad panel of agents targeting MmpL3, involved in export of trehalose monomycolate, a mycolic acid component. Three chemically distinct series all target DprE1: OPC167832, TBA7371 and BTZ043 (ref.). Both MmpL3 and DprE1 are unique to mycobacteria. GSK656 is the first oxaborole in clinical development targeting a mycobacterial tRNA synthetase and GSK286 is a new chemical entity with a novel mechanism of action related to cholesterol catabolism. Part b adapted from ref., Springer Nature Limited.
